Left side:
- benzyl alcohol: CHEBI:17987; formula C7H8O, charge 0; SMILES OCc1ccccc1
- NAD(+) [NAD(1−)]: CHEBI:57540; formula C21H26N7O14P2, charge -1; SMILES NC(=O)c1ccc[n+]([C@@H]2O[C@H](COP(=O)([O-])OP(=O)([O-])OC[C@H]3O[C@@H](n4cnc5c(N)ncnc54)[C@H](O)[C@@H]3O)[C@@H](O)[C@H]2O)c1
Right side:
- benzaldehyde: CHEBI:17169; formula C7H6O, charge 0; SMILES O=Cc1ccccc1
- NADH [NADH(2−)]: CHEBI:57945; formula C21H27N7O14P2, charge -2; SMILES NC(=O)C1=CN([C@@H]2O[C@H](COP(=O)([O-])OP(=O)([O-])OC[C@H]3O[C@@H](n4cnc5c(N)ncnc54)[C@H](O)[C@@H]3O)[C@@H](O)[C@H]2O)C=CC1
- H(+) [hydron]: CHEBI:15378; formula H, charge 1; SMILES [H+]
Reaction SMILES (left to right): OCC1=CC=CC=C1.NC(=O)C1=CC=C[N+]([C@@H]2O[C@H](COP(=O)([O-])OP(=O)([O-])OC[C@H]3O[C@@H](N4C=NC5=C4N=CN=C5N)[C@H](O)[C@@H]3O)[C@@H](O)[C@H]2O)=C1>>[H]C(=O)C1=CC=CC=C1.NC(=O)C1=CN([C@@H]2O[C@H](COP(=O)([O-])OP(=O)([O-])OC[C@H]3O[C@@H](N4C=NC5=C4N=CN=C5N)[C@H](O)[C@@H]3O)[C@@H](O)[C@H]2O)C=CC1.[H+]
Status: approved, chemically balanced.

Enzymes curated in Swiss-Prot (9 proteins, 6 organisms):
- Bacteroides fragilis (strain ATCC 25285 / DSM 2151 / CCUG 4856 / JCM 11019 / LMG 10263 / NCTC 9343 / Onslow / VPI 2553 / EN-2): hdhA, 7alpha-hydroxysteroid dehydrogenase (Q5LA59; experimental; PMID:21600233)
- Homo sapiens (Human): ADH1B, Alcohol dehydrogenase 1B (P00325; physiological direction left-to-right; experimental; PMID:6342669); ADH1C, Alcohol dehydrogenase 1C (P00326; physiological direction left-to-right; experimental; PMID:6342669); ADH1A, Alcohol dehydrogenase 1A (P07327; physiological direction left-to-right; by similarity)
- Macaca mulatta (Rhesus macaque): ADH1A, Alcohol dehydrogenase 1A (P28469; physiological direction left-to-right; experimental; PMID:1618764)
- Pan troglodytes (Chimpanzee): ADH1B, Alcohol dehydrogenase 1B (Q5R1W2; physiological direction left-to-right; by similarity)
- Papio hamadryas (Hamadryas baboon): ADH1C, Alcohol dehydrogenase 1C (O97959; physiological direction left-to-right; by similarity); ADH1B, Alcohol dehydrogenase 1B (P14139; physiological direction left-to-right; by similarity)
- Pongo abelii (Sumatran orangutan) (Pongo pygmaeus abelii): ADH1A, Alcohol dehydrogenase 1A (Q5RBP7; physiological direction left-to-right; by similarity)

Literature: PMID:21600233, PMID:9660191

These participants make up RHEA:64696: benzyl alcohol + NAD(+) = benzaldehyde + NADH + H(+)
Gene Ontology function: GO:0018456 aryl-alcohol dehydrogenase (NAD+) activity
Cross-references: MetaCyc BENZYL-ALC-DEHYDROGENASE-RXN; KEGG R01763
Specific form of: an aromatic primary alcohol + NAD(+) = an aromatic aldehyde + NADH + H(+) (RHEA:12076)
